SCN4B: innate immunity interactions
Curated in InnateDB. Organism: Homo sapiens.

SCN4B interacts with CEBPD (physical association; SCN4B dna). chromatin immunoprecipitation array, keratinocyte, breast, PMID 21072181